MNXR174354: hyaluronidase

Reaction: (2S,3S,4R,5R)-3-[(2S,3R,4R,5S,6R)-3-Acetamido-4-[(2R,3R,4R,5S,6S)-5-[(2S,3R,4R,5S,6R)-3-acetamido-4,5-dihydroxy-6-(hydroxymethyl)oxan-2-yl]oxy-6-carboxy-3,4-dihydroxyoxan-2-yl]oxy-5-hydroxy-6-(hydroxymethyl)oxan-2-yl]oxy-4,5,6-trihydroxyoxane-2-carboxylic acid (MNXM731993) = Hyaluronan (MNXM738291) + H2O (WATER)
Not balanced or not checked.
Compounds:
- (2S,3S,4R,5R)-3-[(2S,3R,4R,5S,6R)-3-Acetamido-4-[(2R,3R,4R,5S,6S)-5-[(2S,3R,4R,5S,6R)-3-acetamido-4,5-dihydroxy-6-(hydroxymethyl)oxan-2-yl]oxy-6-carboxy-3,4-dihydroxyoxan-2-yl]oxy-5-hydroxy-6-(hydroxymethyl)oxan-2-yl]oxy-4,5,6-trihydroxyoxane-2-carboxylic acid (MNXM731993; chebi:147069), C28H44N2O23, charge 0, SMILES CC(=O)N[C@H]1[C@H](O[C@H]2[C@H](O)[C@@H](O)[C@H](O[C@H]3[C@H](O)[C@@H](CO)O[C@@H](O[C@H]4[C@H](O)[C@@H](O)C(O)O[C@@H]4C(=O)O)[C@@H]3NC(C)=O)O[C@@H]2C(=O)O)O[C@H](CO)[C@@H](O)[C@@H]1O
- Hyaluronan (MNXM738291; seedM:cpd27261), C28H40N2O23*2, charge -2, SMILES [*]O[C@@H]1O[C@H](C(=O)[O-])[C@@H](O[C@@H]2O[C@H](CO)[C@@H](O)[C@H](O[C@@H]3O[C@H](C(=O)[O-])[C@@H](O[C@@H]4O[C@H](CO)[C@@H](O)[C@H](O[*])[C@H]4NC(C)=O)[C@H](O)[C@H]3O)[C@H]2NC(C)=O)[C@H](O)[C@H]1O
- H2O (WATER; mnx:WATER), H2O, charge 0, SMILES [H]O[H]
EC numbers: 3.2.1.36 (hyaluronoglucuronidase)

The same reaction in each source database:
- ModelSEED rxn17959 (hyaluronidase; 3.2.1.36-RXN.c; glucuronoglucosaminoglycan hyaluronate lyase; hyaluronate 3-glycanohydrolase; hyaluronoglucuronidase; orgelase): H2O + Hyaluronan = hyaluronate beta1,4 oligosaccharide
